L-lactate dehydrogenase (L-lactate dehydrogenase A chain, LDHA, UniProt P00338)

Organism: Homo sapiens
EC: 1.1.1.27

Reactions catalysed:
L-Lactic acid + NAD <=> Pyruvic acid + NADH + Hydrogen Ion
3-Mercaptolactic acid + NAD => 3-Mercaptopyruvic acid + NADH
Pyruvic acid + NADH + Hydrogen Ion => NAD + L-Lactic acid